Reaction: hexadecanoate (MNXM108) + glycerol (MNXM89612) = Mag hs 16 0 (MNXM146410) + H2O (WATER)
Not balanced or not checked.
Compounds:
- hexadecanoate (MNXM108; chebi:7896), C16H31O2, charge -1, SMILES CCCCCCCCCCCCCCCC(=O)[O-]
- glycerol (MNXM89612; chebi:17754), C3H8O3, charge 0, SMILES OCC(O)CO
- Mag hs 16 0 (MNXM146410; biggM:mag_hs_16_0)
- H2O (WATER; mnx:WATER), H2O, charge 0, SMILES [H]O[H]

The same reaction in each source database:
- BiGG: Glycerol + H+ + Hexadecanoate (n-C16:0) = H2O H2O + Mag hs 16 0[c]

Names: LPS3 hs 16 0

Source identifiers: BiGG LPS3_hs_16_0
MetaNetX MNXR101222
